Resveratrol Inhibits LPS-Induced MAPKs Activation via Activation of the Phosphatidylinositol 3-Kinase Pathway in Murine RAW 264.7 Macrophage Cells
Resveratrol Inhibits LPS-Induced MAPKs Activation via Activation of the Phosphatidylinositol 3-Kinase Pathway in Murine RAW 264.7 Macrophage Cells. Yi Zong, et al. PLoS One. 2012;7(8):e44107. PMC3432093, F11

. A schematic diagram showing the interlinks of PI3-K signaling pathway.

Candidate Homo sapiens genes, from OCR of the figure and alias matching: SIRT1, PTEN, PDK1, MTOR, IL1B, MT-CO2
Candidate Mus musculus genes, from OCR of the figure and alias matching: Sirt1, Pten, Pdk1, Mtor, ras, mt-Co2
